(3S)-3-amino-3-(3-chloro-4-hydroxyphenyl)propanoyl-[peptidyl-carrier protein],FADH2:oxygen oxidoreductase (5-hydroxylating)
KEGG reaction R10731

Equation:
(S)-3-Chloro-beta-tyrosyl-[pcp] + FADH2 + Oxygen <=> (S)-3-Chloro-4,5-dihydroxy-beta-phenylalanyl-[pcp] + FAD + H2O

Compounds:
  H2O (C00001, H2O)
  Oxygen (C00007, O2)
  FAD (C00016, C27H33N9O15P2)
  FADH2 (C01352, C27H35N9O15P2)
  (S)-3-Chloro-4,5-dihydroxy-beta-phenylalanyl-[pcp] (C11449, C9H9ClNO3SR)
  (S)-3-Chloro-beta-tyrosyl-[pcp] (C20810, C9H9ClNO2SR)

Substrate-product pairs:
  (S)-3-Chloro-4,5-dihydroxy-beta-phenylalanyl-[pcp] / (S)-3-Chloro-beta-tyrosyl-[pcp] (RC00046)
  FAD / FADH2 (RC00126)

Pathways:
  Biosynthesis of enediyne antibiotics (map01059)
  Metabolic pathways (map01100)
  Biosynthesis of secondary metabolites (map01110)

Modules:
  C-1027 beta-amino acid moiety biosynthesis, tyrosine => 3-chloro-4,5-dihydroxy-beta-phenylalanyl-PCP (M00827)

Enzymes:
  (3S)-3-amino-3-(3-chloro-4-hydroxyphenyl)propanoyl-[peptidyl-carrier protein SgcC2] monooxygenase (EC 1.14.14.15)

Orthologs:
  two-component FAD-dependent monooxygenase (sgcC, mdpC, K21184)
